# rga6

Organism: Schizosaccharomyces pombe
Source: Gene Ontology annotations (PomBase)

Regulated targets (2):
- cdc42 (SPAC110.03), Rho family GTPase Cdc42: target of GTPase activator activity, mutant phenotype, during or as part of negative regulation of establishment or maintenance of cell polarity regulating cell shape, PMID 26960792; target of GTPase activator activity, direct assay, PMID 30279276
- rho2 (SPAC16.01), Rho family GTPase Rho2: target of GTPase activator activity, mutant phenotype, PMID 26960792

Regulator gene: SPBC354.13, Rho-type GTPase-activating protein Rga6
